Fatty acid beta-oxidation in Shewanella baltica (strain OS195)

Class: Lipid metabolism

Member: Fatty acid oxidation complex subunit alpha, gene fadB (Sbal195_0020), UniProt A9KU91, EC 4.2.1.17, 5.1.2.3, 5.3.3.8, 1.1.1.35
  a (3S)-3-hydroxyacyl-CoA + NAD(+) = a 3-oxoacyl-CoA + NADH + H(+) [RHEA:22432]
  a (3S)-3-hydroxyacyl-CoA = a (2E)-enoyl-CoA + H2O [RHEA:16105]
  a 4-saturated-(3S)-3-hydroxyacyl-CoA = a (3E)-enoyl-CoA + H2O [RHEA:20724]
  (3S)-3-hydroxybutanoyl-CoA = (3R)-3-hydroxybutanoyl-CoA [RHEA:21760]
  a (3Z)-enoyl-CoA = a 4-saturated (2E)-enoyl-CoA [RHEA:45900]
  a (3E)-enoyl-CoA = a 4-saturated (2E)-enoyl-CoA [RHEA:45228]
  Evidence for the pathway: by sequence model
Member: 3-ketoacyl-CoA thiolase, gene fadI (Sbal195_2856), UniProt A9KTW7, EC 2.3.1.16
  an acyl-CoA + acetyl-CoA = a 3-oxoacyl-CoA + CoA [RHEA:21564]
  Location: Cytoplasm
  Evidence for the pathway: by sequence model
